MNXR144958: 1 4 alpha glucan branching enzyme

Reaction: Glycogen (MNXM738130) + H2O (WATER) = 1 4 alpha D Glucosyl n (MNXM91761)
Not balanced or not checked.
Compounds:
- Glycogen (MNXM738130; biggM:glycogen), C24H42O21, charge 0, SMILES OCC1OC(OC2C(CO)OC(OC3C(CO)OC(OC4C(CO)OC(O)C(O)C4O)C(O)C3O)C(O)C2O)C(O)C(O)C1O
- H2O (WATER; mnx:WATER), H2O, charge 0, SMILES [H]O[H]
- 1 4 alpha D Glucosyl n (MNXM91761; biggM:14glun)

The same reaction in each source database:
- BiGG GBEZ (1 4 alpha glucan branching enzyme): Glycogen C6H10O5 + H2O H2O = 1 4 alpha D Glucosyl n C6H12O6
